Pathway figure: Finding branched pathways in metabolic network via atom group tracking
Paper: Finding branched pathways in metabolic network via atom group tracking. Yiran Huang, et al. PLoS Comput Biol. 2021 Feb;17(2):e1008676. PMC7880430, Fig 8
Automatic matches of the figure's words to Mus musculus gene names (unchecked): El5, El4, El2, Ell, El1, El6, El3

Caption: a) The branched pathway obtained by using overlapping rule. b) The branched pathway obtained by using non-overlapping rule. In the compounds bn1 and bn2, a circle represents an atom and the edges connecting atoms represent bonds. The red and blue partitions in the compounds bn1 and bn2 are the conserved atom group transferred from the source compound. The partition circled with green dashed line in the compound bn1 is the overlapping part of the conserved atom group for pathways 1 and 2.
